Achromatopsia
Organism: Homo sapiens
Source: DisGeNet, disease

Members (7):
ATF6, CNGA3, CNGB3, GNAT2, PDE6C, PDE6H, RPGR